Pantetheine
KEGG compound C00831
Also called: (R)-Pantetheine

[Properties]
- Formula: C11H22N2O4S
- Exact mass: 278.1300
- Mol weight: 278.37

[Reactions]
- ATP + Pantetheine <=> ADP + Pantetheine 4'-phosphate (R02971, EC 2.7.1.33, 2.7.1.34)
- N-((R)-Pantothenoyl)-L-cysteine <=> Pantetheine + CO2 (R02972, EC 4.1.1.30)
- Pantetheine + H2O <=> Pantothenate + Cysteamine (R02973, EC 3.5.1.92)
- Pantetheine 4'-phosphate + H2O <=> Pantetheine + Orthophosphate (R10748, EC 3.1.3.110, 3.1.3.-)
- C20821 + Pantetheine <=> OA-6129 A (R10749)
- Pantetheine + (3S,5S)-Carbapenam-3-carboxylic acid + S-Adenosyl-L-methionine <=> (2R,3R,5S)-2-(S-Pantetheinyl)-carbapenam-3-carboxylate + 5'-Deoxyadenosine + L-Methionine (R13537, EC 4.4.1.44)
- Pantetheine + (5R)-Carbapen-2-em-3-carboxylate + S-Adenosyl-L-methionine <=> 6-Desethyl-OA-6129 A + 5'-Deoxyadenosine + L-Methionine (R13538, EC 4.4.1.44)

[Pathways]
- Carbapenem biosynthesis (map00332)
- Pantothenate and CoA biosynthesis (map00770)
- Metabolic pathways (map01100)
- Biosynthesis of secondary metabolites (map01110)

[Cross-references]
- CAS: 496-65-1
- PubChem: 4089
- ChEBI: 16753
- PDB-CCD: PNY[PDBj]
- J-GLOBAL: J15.187D
